Reaction: Phosphatidylcholine (homo sapiens, C18:0, C20:4) cytosol + L-serine = Phosphatidylserine (homo sapiens, C18:0, C20:4) cytosol + choline
Not balanced or not checked.

The same reaction in each source database:
- BiGG: L-Serine + Phosphatidylcholine (homo sapiens, C18:0, C20:4) cytosol = Choline C5H14NO + Phosphatidylserine (homo sapiens, C18:0, C20:4) cytosol

Names: PSSA1 hs 18 0 20 4

Source identifiers: BiGG PSSA1_hs_18_0_20_4
MetaNetX MNXR103283
